Complex: Mekk1-Axin complex
Species: Mus musculus
Database: CORUM
Description: The authors showed that Ccd1 competes against MEKK1 binding to Axin in a dose-dependent manner, although MEKK1 and Ccd1 bind to separate regions far apart in Axin.
Functions: JNK cascade
Purification: anti tag coimmunoprecipitation
Reference: PMID 15262978

Subunits (2):
- Axin1 (axin 1): Axin-1
- Map3k1 (mitogen-activated protein kinase kinase kinase 1): Mitogen-activated protein kinase kinase kinase 1
